L-fucono-1,5-lactonase
Rhea reaction RHEA:75231

Enzyme classification: EC 3.1.1.120, L-fucono-1,5-lactonase
Equation: L-galactono-1,4-lactone + H2O = L-galactonate + H(+)
Left side:
- L-galactono-1,4-lactone: CHEBI:17464; formula C6H10O6, charge 0; SMILES O=C1O[C@H]([C@@H](O)CO)[C@@H](O)[C@@H]1O
- H2O [water]: CHEBI:15377; formula H2O, charge 0; SMILES O
Right side:
- L-galactonate: CHEBI:53071; formula C6H11O7, charge -1; SMILES O=C([O-])[C@@H](O)[C@H](O)[C@H](O)[C@@H](O)CO
- H(+) [hydron]: CHEBI:15378; formula H, charge 1; SMILES [H+]
Reaction SMILES (left to right): [H][C@]1([C@@H](O)CO)OC(=O)[C@@H](O)[C@@H]1O.[H]O[H]>>O=C([O-])[C@@H](O)[C@H](O)[C@H](O)[C@@H](O)CO.[H+]
Status: approved, chemically balanced.

Enzymes curated in Swiss-Prot (3 proteins, 3 organisms):
- Burkholderia ambifaria (strain ATCC BAA-244 / DSM 16087 / CCUG 44356 / LMG 19182 / AMMD) (Burkholderia cepacia (strain AMMD)): Bamb_1224, L-fucono-1,5-lactonase (Q0BGE1; experimental; PMID:23214453)
- Burkholderia multivorans (strain ATCC 17616 / 249): BMULJ_04915, L-fucono-1,5-lactonase (A0A0H3KNC4; experimental; PMID:23214453)
- Pseudoalteromonas atlantica (strain T6c / ATCC BAA-1087): Patl_0798, L-fucono-1,5-lactonase (P0DX22; experimental; PMID:23214453)

Literature: PMID:23214453
